LRRC20 (Homo sapiens): relations recorded in Comparative Toxicogenomics Database
This database curates links between chemicals and genes. Its gene-to-gene pairs are inferred by rule, often only because both genes are linked to the same chemical, so the cited papers may not show a direct effect.

LRRC20 has its expression controlled by ESR2 [PMID 19059307]; NOG [PMID 27188386].
LRRC20 is affected by 2-palmitoylglycerol [PMID 37199045]; Arsenic [PMID 25304211, 32525701]; Copper [PMID 20971185]; Lactic Acid [PMID 30851411]; N(alpha)-methyl-L-tryptophan [PMID 31054353]; S-(1,2-dichlorovinyl)-L-cysteine [PMID 35811015]; aflatoxin B1 [PMID 27153756]; benzo[a]pyrene [PMID 19770486, 20064835, 22316170, 26238291, 27901495]; bisphenol A [PMID 25047013, 25181051, 29275510]; butan-1-ol [PMID 29432896]; cisplatin [PMID 27392435]; copper(II) sulfate [PMID 19549813]; cyclosporin A [PMID 25562108]; dorsomorphin [PMID 27188386]; doxorubicin [PMID 29803840]; ethyl methanesulfonate [PMID 23649840]; hydrogen peroxide [PMID 20044591]; isobutanol [PMID 29432896]; leflunomide [PMID 28988120]; lipopolysaccharide [PMID 35811015]; phenylmercury acetate [PMID 26272509, 27188386]; raloxifene hydrochloride [PMID 19059307]; sodium arsenite [PMID 34032870]; sulforaphane [PMID 31838189]; sunitinib [PMID 31533062].
LRRC20 is affected by tamoxifen [PMID 19059307]; temozolomide [PMID 31758290]; trichostatin A [PMID 24935251]; urethane [PMID 28818685]; valproic acid [PMID 25979313].